Kinetic measurements of one enzymatic reaction
Ictalurus punctatus: albendazole monooxygenase (EC 1.14.13.32). Source: In vitro kinetics of hepatic albendazole sulfoxidation in channel catfish (Ictalurus punctatus), tilapia (Oreochromis sp.), rainbow trout (Oncorhynchus mykiss) and induction of EROD activity in ABZ-dosed channel catfish (PMID 19754908).
  - forward direction; tissue liver; rate law Michaelis-Menten; 22 °C; Vmax/Km(Albendazole) 0.000205 ± 3.167e-05 l g^-1 s^-1, concentration(Albendazole) 1e-06 to 3e-05 M, concentration(unknown compound) 0.5 mg/ml, concentration(NADPH) 0.001 M, Km(Albendazole) 2.2e-05 ± 3.2e-06 M, Vmax 4.4e-09 ± 9.767e-10 mol s^-1 g^-1
Oncorhynchus mykiss: albendazole monooxygenase (EC 1.14.13.32). Source: In vitro kinetics of hepatic albendazole sulfoxidation in channel catfish (Ictalurus punctatus), tilapia (Oreochromis sp.), rainbow trout (Oncorhynchus mykiss) and induction of EROD activity in ABZ-dosed channel catfish (PMID 19754908).
  - forward direction; tissue liver; rate law Michaelis-Menten; 22 °C; concentration(unknown compound) 0.5 mg/ml, concentration(Albendazole) 1e-06 to 3e-05 M, Km(Albendazole) 3.9e-06 ± 5e-07 M, Vmax/Km(Albendazole) 0.00032 ± 4.333e-05 l g^-1 s^-1, Vmax 1.222e-09 ± 1.717e-10 mol s^-1 g^-1, concentration(NADPH) 0.001 M
Oreochromis sp.: albendazole monooxygenase (EC 1.14.13.32). Source: In vitro kinetics of hepatic albendazole sulfoxidation in channel catfish (Ictalurus punctatus), tilapia (Oreochromis sp.), rainbow trout (Oncorhynchus mykiss) and induction of EROD activity in ABZ-dosed channel catfish (PMID 19754908).
  - forward direction; tissue liver; rate law Michaelis-Menten; 22 °C; Km(Albendazole) 9.2e-06 ± 1.7e-06 M, Vmax/Km(Albendazole) 0.0002267 ± 2.833e-05 l g^-1 s^-1, concentration(NADPH) 0.001 M, concentration(unknown compound) 0.5 mg/ml, concentration(Albendazole) 1e-06 to 3e-05 M, Vmax 1.872e-09 ± 1.367e-10 mol s^-1 g^-1

Reaction: H+ + NADPH + O2 + Albendazole <-> H2O + NADP+ + Albendazole S-oxide (SABIO-RK)
KEGG Reaction: R03712
MetaNetX Reaction: MNXR108364
Rhea Reaction: 10798 10797 10796 10799
MetaCyc Reaction: ALBENDAZOLE-MONOOXYGENASE-RXN